Beta-ureidopropionase (gene UPB1, UniProt Q9UBR1, HMDBP00544, locus 22q11.2); also called BUP-1, Beta-alanine synthase, N-carbamoyl-beta-alanine amidohydrolase

Organism: Homo sapiens
EC: 3.5.1.6
Location: Cytoplasm
General function: Involved in hydrolase activity, acting on carbon-nitrogen (but not peptide) bonds
Specific function: Converts N-carbamyl-beta-aminoisobutyric acid and N-carbamyl-beta-alanine to, respectively, beta-aminoisobutyric acid and beta-alanine, ammonia and carbon dioxide.
Domains: CN_hydrolase (PF00795)

Reactions
reaction R00905 (experimental data)
reaction R04666 (experimental data)
reaction R08228 (experimental data)

Associated metabolites
Ureidopropionic acid (PMID 11675655); beta-Alanine; Ureidoisobutyric acid; 3-Aminoisobutanoic acid; Ammonia; Carbon dioxide; Water; alpha-Fluoro-beta-ureidopropionic acid

Pathways
Beta Ureidopropionase Deficiency (SMP00172); beta-alanine biosynthesis; beta-Alanine metabolism (map00410); beta-Alanine metabolism (map00410); Carnosinuria, carnosinemia (SMP00493); Dihydropyrimidinase Deficiency (SMP00178); Drug metabolism - other enzymes (map00983); GABA-Transaminase Deficiency (SMP00351); MNGIE (Mitochondrial Neurogastrointestinal Encephalopathy) (SMP00202); Pantothenate and CoA biosynthesis (map00770); Pyrimidine metabolism (map00240); Pyrimidine metabolism (map00240); UMP Synthase Deficiency (Orotic Aciduria) (SMP00219); Ureidopropionase Deficiency (SMP00492)

Gene Ontology
Biological process: pyrimidine nucleoside catabolic process; pyrimidine nucleobase metabolic process; beta-alanine biosynthetic process
Cellular component: cytosol
Function: catalytic activity; hydrolase activity, acting on carbon-nitrogen (but not peptide) bonds; hydrolase activity
Molecular function: beta-ureidopropionase activity; metal ion binding
Process: nitrogen compound metabolic process; metabolic process

References
PMID 15489334, PMID 15461802, PMID 10542323, PMID 11508704, PMID 15385443